Organism: Pseudomonas aeruginosa PAO1
Location: Cytoplasmic
General function: regulation of transcription, DNA-templated
Specific function: sequence-specific DNA binding transcription factor activity, transcription regulatory region DNA binding, sequence-specific DNA binding, DNA binding

Gene Ontology:
Function: sequence-specific DNA binding transcription factor activity; transcription regulatory region DNA binding; sequence-specific DNA binding; DNA binding
Process: regulation of transcription, DNA-templated

Protein: AntR (antR, PA2511)